MNXR185596: reaction in the MetaNetX namespace

Reaction: omega-saturated C55 dolichol phosphate oligosaccharide + L-asparagine residue = an archeal dolichol phosphate + Glycoprotein-Asn-oligosaccharides
Not balanced or not checked.
Compounds:
- omega-saturated C55 dolichol phosphate oligosaccharide (MNXM1091357; seedM:cpd31844), C55H93O4P*, charge -1, SMILES [*]OP(=O)([O-])OCCC(C)CC/C=C(/C)CC/C=C(/C)CC/C=C(/C)CC/C=C(/C)CC/C=C(/C)CC/C=C(/C)CC/C=C(/C)CC/C=C(\C)CC/C=C(\C)CCCC(C)C
- L-asparagine residue (MNXM7711; chebi:50347), C4H6N2O2*2, charge 0, SMILES [*]N[C@@H](CC(N)=O)C([*])=O
- an archeal dolichol phosphate (MNXM1106790; metacycM:Archeal-Dolichol-P), C55H93O4P, charge -2, SMILES C/C(=C/CC/C(C)=C\CC/C(C)=C\CC/C(C)=C\CCC(C)CCOP(=O)([O-])[O-])CC/C=C(/C)CC/C=C(/C)CC/C=C(/C)CC/C=C(\C)CC/C=C(\C)CCCC(C)C
- Glycoprotein-Asn-oligosaccharides (MNXM731914; seedM:cpd27187), C4H6N2O2*3, charge 1, SMILES [*]NC(=O)C[C@H]([NH2+][*])C([*])=O

The same reaction in each source database:
- ModelSEED rxn44207: Protein-L-Asparagine + omega-saturated C55 dolichol phosphate oligosaccharide = H+ + Glycoprotein-Asn-oligosaccharides + omega-saturated C55 dolichol phosphate
